Polypeptide chain elongation in Saccharophagus degradans (strain 2-40 / ATCC 43961 / DSM 17024)

Class: Protein biosynthesis

Member: Elongation factor P, gene efp (Sde_1082), UniProt Q21LT5
  Location: Cytoplasm
  Function: Involved in peptide bond synthesis. Alleviates ribosome stalling that occurs when 3 or more consecutive Pro residues or the sequence PPG is present in a protein, possibly by augmenting the peptidyl transferase activity of the ribosome. Modification of Lys-34 is required for alleviation.
  Evidence for the pathway: by sequence model
Member: Elongation factor protein EfpL, gene efpL (Sde_2821), UniProt Q21GV1
  Location: Cytoplasm
  Function: Involved in peptide bond synthesis. Alleviates ribosome stalling at di-proline-containing sequences; in rare cases stalled nascent peptides lacking di-Pro can also be rescued.
  Evidence for the pathway: by sequence model
